Ortholog: cellobiuronic acid synthase
KEGG ortholog K20926
Symbol: cap3B
EC: 2.4.1.-

[Functional classification]
KEGG Orthology (KO) > Brite Hierarchies > Protein families: metabolism > Glycosyltransferases
Glycosyltransferases > Polysaccharide > Bacterial polysaccharide (excluding LPS)

[Cross-references]
COG: COG1215
TC: 4.D.1.1.8
CAZy: GT2

[References]
Arrecubieta C et al. Sequence and transcriptional analysis of a DNA region involved in the production of capsular polysaccharide in Streptococcus pneumoniae type 3. Gene 167:1-7 (1995) PMID:8566758
Arrecubieta C et al. Type 3-specific synthase of Streptococcus pneumoniae (Cap3B) directs type 3 polysaccharide biosynthesis in Escherichia coli and in pneumococcal strains of different serotypes. J Exp Med 184:449-55 (1996) PMID:8760798
